Hyaluronic acid
KEGG glycan G10505
Also called: Hyaluronate; Hyaluronan; (GlcA)1 (GlcNAc)1 (*)2

## Properties
  Composition: (GlcA)1 (GlcNAc)1 (*)2

## Reactions
  n UDP-N-acetyl-D-glucosamine + n UDP-D-glucuronate <=> Hyaluronic acid + 2n UDP (R06068, EC 2.4.1.212)
  Hyaluronic acid <=> n Hyaluronan-derived disaccharide (R06242, EC 4.2.2.1)
  Hyaluronic acid + H2O <=> Hyaluronic acid + G00526 (R10905, EC 3.2.1.35)

## Pathways
  Glycosaminoglycan degradation (map00531)
  ECM-receptor interaction (map04512)
  Malaria (map05144)
  Proteoglycans in cancer (map05205)

## Classification
  Compounds with biological roles > Carbohydrates > Polysaccharides > Heteropolysaccharides

## Comment
  Same as: C00518 D08043

## Cross-references
  CCSD
  GlyTouCan: G16235VG
  JCGGDB: JCGG-STR030256
